CTP biosynthesis via de novo pathway in Streptococcus suis (strain 98HAH33)

Class: Pyrimidine metabolism

Sub-pathway: UDP from UMP (UMPK route)
Step 1 of 1: Uridylate kinase, gene pyrH (SSU98_1343), UniProt A4W2B2, EC 2.7.4.22
  UMP + ATP = UDP + ADP [RHEA:24400]
  Regulation: Allosterically activated by GTP. Inhibited by UTP.
  Location: Cytoplasm
  Evidence for the pathway: by sequence model
